Network: Cytokine-Jak-STAT signaling pathway
KEGG network element N00053, Homo sapiens
Type: Reference

Definition:
Cytokine -> Receptor -> JAK -> STAT => PIM1

Steps:
Step 1: Cytokine (IL2, IL3, IL4, IL5, IL6, IL7, IL12A, IL12B, IL13, IL15, IL23A, EPO, IFNA1, IFNG) activates Receptor (IL2RA, IL2RB, IL2RG, IL3RA, IL4R, CSF2RB, IL5RA, IL6R, IL6ST, IL7R, IL12RB1, IL12RB2, IL13RA1, IL15RA, IL23R, EPOR, IFNAR1, IFNAR2, IFNGR1, IFNGR2).
Step 2: Receptor activates JAK (JAK1, JAK2, JAK3).
Step 3: JAK activates STAT (STAT1, STAT2, STAT3, STAT4, STAT5A, STAT5B, STAT6).
Step 4: STAT induces expression of PIM1.

Genes:
- IL2; interleukin 2 (GeneID 3558)
- IL3; interleukin 3 (GeneID 3562)
- IL4; interleukin 4 (GeneID 3565)
- IL5; interleukin 5 (GeneID 3567)
- IL6; interleukin 6 (GeneID 3569)
- IL7; interleukin 7 (GeneID 3574)
- IL12A; interleukin 12A (GeneID 3592)
- IL12B; interleukin 12B (GeneID 3593)
- IL13; interleukin 13 (GeneID 3596)
- IL15; interleukin 15 (GeneID 3600)
- IL23A; interleukin 23 subunit alpha (GeneID 51561)
- EPO; erythropoietin (GeneID 2056)
- IFNA1; interferon alpha 1 (GeneID 3439)
- IFNG; interferon gamma (GeneID 3458)
- IL2RA; interleukin 2 receptor subunit alpha (GeneID 3559)
- IL2RB; interleukin 2 receptor subunit beta (GeneID 3560)
- IL2RG; interleukin 2 receptor subunit gamma (GeneID 3561)
- IL3RA; interleukin 3 receptor subunit alpha (GeneID 3563)
- IL4R; interleukin 4 receptor (GeneID 3566)
- CSF2RB; colony stimulating factor 2 receptor beta common subunit (GeneID 1439)
- IL5RA; interleukin 5 receptor subunit alpha (GeneID 3568)
- IL6R; interleukin 6 receptor (GeneID 3570)
- IL6ST; interleukin 6 signal transducer (GeneID 3572)
- IL7R; interleukin 7 receptor (GeneID 3575)
- IL12RB1; interleukin 12 receptor subunit beta 1 (GeneID 3594)
- IL12RB2; interleukin 12 receptor subunit beta 2 (GeneID 3595)
- IL13RA1; interleukin 13 receptor subunit alpha 1 (GeneID 3597)
- IL15RA; interleukin 15 receptor subunit alpha (GeneID 3601)
- IL23R; interleukin 23 receptor (GeneID 149233)
- EPOR; erythropoietin receptor (GeneID 2057)
- IFNAR1; interferon alpha and beta receptor subunit 1 (GeneID 3454)
- IFNAR2; interferon alpha and beta receptor subunit 2 (GeneID 3455)
- IFNGR1; interferon gamma receptor 1 (GeneID 3459)
- IFNGR2; interferon gamma receptor 2 (GeneID 3460)
- JAK1; Janus kinase 1 (GeneID 3716)
- JAK2; Janus kinase 2 (GeneID 3717)
- JAK3; Janus kinase 3 (GeneID 3718)
- STAT1; signal transducer and activator of transcription 1 (GeneID 6772)
- STAT2; signal transducer and activator of transcription 2 (GeneID 6773)
- STAT3; signal transducer and activator of transcription 3 (GeneID 6774)
- STAT4; signal transducer and activator of transcription 4 (GeneID 6775)
- STAT5A; signal transducer and activator of transcription 5A (GeneID 6776)
- STAT5B; signal transducer and activator of transcription 5B (GeneID 6777)
- STAT6; signal transducer and activator of transcription 6 (GeneID 6778)
- PIM1; Pim-1 proto-oncogene, serine/threonine kinase (GeneID 5292)

Network maps:
- Hepatocellular carcinoma (nt06263)
- Non-small cell lung cancer (nt06266)
- Chronic myeloid leukemia (nt06276)
- JAK-STAT signaling (cancer) (nt06219)
- Human T-cell leukemia virus 1 (HTLV-1) (nt06160)
- Hepatitis B virus (HBV) (nt06162)
- Kaposi sarcoma-associated herpesvirus (KSHV) (nt06164)
- Epstein-Barr virus (EBV) (nt06165)

Pathways:
- JAK-STAT signaling pathway (hsa04630)

References:
- Kiu H and Nicholson SE. Biology and significance of the JAK/STAT signalling pathways. Growth Factors 30:88-106 (2012) doi:10.3109/08977194.2012.660936
- O'Shea JJ et al. The JAK-STAT pathway: impact on human disease and therapeutic intervention. Annu Rev Med 66:311-28 (2015) doi:10.1146/annurev-med-051113-024537
- Narlik-Grassow M et al. The PIM family of serine/threonine kinases in cancer. Med Res Rev 34:136-59 (2014) doi:10.1002/med.21284
- Tamiya T et al. Suppressors of cytokine signaling (SOCS) proteins and JAK/STAT pathways: regulation of T-cell inflammation by SOCS1 and SOCS3. Arterioscler Thromb Vasc Biol 31:980-5 (2011) doi:10.1161/ATVBAHA.110.207464
